MIR29C (microRNA 29c)
Signalling relations curated in SPIKE. Organism: Homo sapiens.

Member of: miR-29 (family)
Downstream: MIR29C inhibits (-) TDG [Sengupta 2008, PMID 18390668]
Downstream: MIR29C inhibits (-) LAMC1 [Sengupta 2008, PMID 18390668]
Downstream: MIR29C inhibits (-) SPARC [Sengupta 2008, PMID 18390668]
Downstream: MIR29C inhibits (-) COL15A1 [Sengupta 2008, PMID 18390668]
Downstream: MIR29C inhibits (-) SRSF10 [Sengupta 2008, PMID 18390668]
Downstream: MIR29C inhibits (-) COL4A1 [Sengupta 2008, PMID 18390668]
Downstream: MIR29C inhibits (-) COL4A2 [Sengupta 2008, PMID 18390668]
Downstream: MIR29C inhibits (-) COL1A2 [Sengupta 2008, PMID 18390668]
Downstream: MIR29C inhibits (-) COL3A1 [Sengupta 2008, PMID 18390668]
Downstream: MIR29C inhibits (-) COL1A1 [Sengupta 2008, PMID 18390668]
Downstream: MIR29C inhibits (-) DNMT3B. quantitative RT-PCR [Fabbri 2007, PMID 17890317]
Downstream: MIR29C inhibits (-) DNMT3A. quantitative RT-PCR [Fabbri 2007, PMID 17890317]
Downstream: MIR29C inhibits (-) CDC42. Luciferase activity assay [Park 2009, PMID 19079265]
Downstream: MIR29C inhibits (-) PIK3R1. Luciferase activity assay [Park 2009, PMID 19079265]
Downstream: MIR29C inhibits (-) CDK6 by mrna stability [Zhao 2010, PMID 20086245] [Wan 2011, PMID 21741842]